Malonyl-CoA biosynthesis in Cicer arietinum (Chickpea) (Garbanzo)

Class: Lipid metabolism

Sub-pathway: malonyl-CoA from acetyl-CoA
Step 1 of 1: Acetyl-coenzyme A carboxylase carboxyl transferase subunit beta, chloroplastic, gene accD, UniProt B5LMN4, EC 2.1.3.15
  N(6)-carboxybiotinyl-L-lysyl-[protein] + acetyl-CoA = N(6)-biotinyl-L-lysyl-[protein] + malonyl-CoA [RHEA:54728]
  Cofactors: Zn(2+)
  Location: Plastid, chloroplast stroma
  Evidence for the pathway: by sequence model
